neuromedin U
KEGG ortholog K05249
Symbol: NMU

## Pathways
* Neuroactive ligand-receptor interaction (map04080)

## Functional classification
* KEGG Orthology (KO) > Brite Hierarchies > Protein families: signaling and cellular processes > Cytokines and neuropeptides
* Cytokines and neuropeptides > Neuropeptides > GPCR binding

## Genes in model organisms
* Homo sapiens (human): NMU
* Mus musculus (house mouse): Nmu
* Rattus norvegicus (rat): Nmu
* Danio rerio (zebrafish): nmu

## References
* Mori K et al. Identification of neuromedin U precursor-related peptide and its possible role in the regulation of prolactin release. Sci Rep 7:10468 (2017) doi:10.1038/s41598-017-10319-9
